Reaction: Diphosphate + Phosphoribosyl-ATP <-> ATP + 5-Phospho-alpha-D-ribose 1-diphosphate (SABIO-RK)

Arabidopsis thaliana: ATP phosphoribosyltransferase (EC 2.4.2.17), HISN1B (Q8GSJ1). Source: Molecular cloning and characterization of ATP-phosphoribosyl transferase from Arabidopsis, a key enzyme in the histidine biosynthetic pathway (PMID 10712555).
  ATP + 5-Phospho-alpha-D-ribose 1-diphosphate => Phosphoribosyl-ATP + Diphosphate; recombinant; 30 °C; concentration(5-Phospho-alpha-D-ribose 1-diphosphate) 0.00056 M, Km(ATP) 0.00051 M, concentration(ATP) 0 to 0.0056 M
  5-Phospho-alpha-D-ribose 1-diphosphate + ATP => Diphosphate + Phosphoribosyl-ATP; recombinant; 30 °C; Km(5-Phospho-alpha-D-ribose 1-diphosphate) 0.00057 M, concentration(ATP) 0.0056 M
  5-Phospho-alpha-D-ribose 1-diphosphate + ATP => Diphosphate + Phosphoribosyl-ATP; inhibited by L-Histidine
  ATP + 5-Phospho-alpha-D-ribose 1-diphosphate => Diphosphate + Phosphoribosyl-ATP; inhibited by Triazolealanine
Arabidopsis thaliana: ATP phosphoribosyltransferase (EC 2.4.2.17), HISN1A (Q9S762). Source: Molecular cloning and characterization of ATP-phosphoribosyl transferase from Arabidopsis, a key enzyme in the histidine biosynthetic pathway (PMID 10712555).
  ATP + 5-Phospho-alpha-D-ribose 1-diphosphate => Diphosphate + Phosphoribosyl-ATP; recombinant; 30 °C; concentration(5-Phospho-alpha-D-ribose 1-diphosphate) 0.00056 M, Km(ATP) 0.089 M
  5-Phospho-alpha-D-ribose 1-diphosphate + ATP => Diphosphate + Phosphoribosyl-ATP; recombinant; 30 °C; concentration(ATP) 0 to 0.0056 M, concentration(5-Phospho-alpha-D-ribose 1-diphosphate) 0.00056 M, Km(ATP) 0.0006 M
  5-Phospho-alpha-D-ribose 1-diphosphate + ATP => Phosphoribosyl-ATP + Diphosphate; recombinant; 30 °C; concentration(ATP) 0.0056 M, Km(5-Phospho-alpha-D-ribose 1-diphosphate) 0.00013 M, concentration(5-Phospho-alpha-D-ribose 1-diphosphate) 0 to 0.00056 M
  ATP + 5-Phospho-alpha-D-ribose 1-diphosphate => Diphosphate + Phosphoribosyl-ATP; recombinant; 30 °C; concentration(ATP) 0.0056 M, Km(5-Phospho-alpha-D-ribose 1-diphosphate) 0.037 M
  ATP + 5-Phospho-alpha-D-ribose 1-diphosphate => Diphosphate + Phosphoribosyl-ATP; inhibited by L-Histidine
  ATP + 5-Phospho-alpha-D-ribose 1-diphosphate => Diphosphate + Phosphoribosyl-ATP; inhibited by Triazolealanine
  ATP + 5-Phospho-alpha-D-ribose 1-diphosphate => Phosphoribosyl-ATP + Diphosphate; inhibited by Triazolealanine